A KEGG ortholog group

## Pathways
  Phospholipase D signaling pathway (map04072)
  Endocytosis (map04144)
  Pathogenic Escherichia coli infection (map05130)
  Shigellosis (map05131)
  Salmonella infection (map05132)

## Functional classification
  KEGG Orthology (KO) > Brite Hierarchies > Protein families: genetic information processing > Membrane trafficking
  Membrane trafficking > Endocytosis > Arf GTPases and associated proteins > Arf associated proteins
  Membrane trafficking > Endosome - Golgi transport > Arf GTPases and associated proteins > Arf GTPase associated proteins

This ortholog is cytohesin.
KEGG ortholog K18441
Symbol: CYTH

## Genes in model organisms
  Homo sapiens (human): CYTH4, CYTH3, CYTH2, CYTH1
  Mus musculus (house mouse): Cyth1, Cyth2, Cyth3, Cyth4
  Drosophila melanogaster (fruit fly): step
  Caenorhabditis elegans (nematode): grp-1
  Rattus norvegicus (rat): Cyth1, Cyth2, Cyth3, Cyth4
  Danio rerio (zebrafish): cyth3a, cyth4b, cyth3b, cyth1a, cyth1b, cyth4a, cyth2

## Cross-references
  GO: 0005085

## References
  Hofmann I et al. The Arl4 family of small G proteins can recruit the cytohesin Arf6 exchange factors to the plasma membrane. Curr Biol 17:711-6 (2007) doi:10.1016/j.cub.2007.03.007
